iACB23LX: Novel high-quality model of A. baumannii ATCC 17978 (BioModels MODEL2309120001): Reactions with no subsystem (part 4 of 9)
Organism: Acinetobacter baumannii ATCC 17978
1331 reactions and 608 genes.

422. L-arginine transport via ABC system, EC 3.6.3.21
   L-Arginine [extracellular space] + ATP [cytosol] + H2O [cytosol] => ADP [cytosol] + L-Arginine [cytosol] + H+ [cytosol] + Phosphate [cytosol]
   Genes: YP_001085335.1

423. Arginine/ornithine antiporter
   L-Arginine [extracellular space] + Ornithine [cytosol] <=> L-Arginine [cytosol] + Ornithine [extracellular space]
   Genes: YP_001083955.1

424. Arginine racemase
   L-Arginine <=> D-Arginine  (cytosol)
   Genes: YP_001084387.1

425. D Amino acid dehydrogenase  arg D
   D-Arginine + FAD + H2O => 2-Oxoarginine + FADH2 + Ammonium + 2 H+  (cytosol)
   Genes: YP_001084107.1

426. Ornithine transport via ABC system, EC 3.6.3.21
   ATP [cytosol] + H2O [cytosol] + Ornithine [extracellular space] => ADP [cytosol] + H+ [cytosol] + Ornithine [cytosol] + Phosphate [cytosol]
   Genes: YP_001084430.1

427. ORNR
   Ornithine => D-Ornithine  (cytosol)

428. D Amino acid dehydrogenase  orn D
   FAD + H2O + D-Ornithine => 5-Amino-2-oxopentanoate + FADH2 + Ammonium + 2 H+  (cytosol)
   Genes: YP_001084107.1

429. 1 Pyrroline 2 carboxylate cyclation
   5-Amino-2-oxopentanoate <=> 1-Pyrroline-2-carboxylate + H2O + H+  (cytosol)
   Genes: none (spontaneous)

430. Delta1 piperideine 2 carboxylate reductase
   1-Pyrroline-2-carboxylate + 2 H+ + NADPH => NADP+ + L-Proline  (cytosol)

431. PROR
   L-Proline <=> D-Proline  (cytosol)
   Genes: YP_001084355.1

432. D Amino acid dehydrogenase  pro D
   FAD + D-Proline => 1-Pyrroline-2-carboxylate + FADH2 + 3 H+  (cytosol)
   Genes: YP_001084107.1

433. Ornithine transport via diffusion (extracellular to periplasm)
   Ornithine [extracellular space] <=> Ornithine [periplasm]

434. Ornithine transport via ABC system (periplasm), EC 3.6.3.21
   ATP [cytosol] + H2O [cytosol] + Ornithine [periplasm] => ADP [cytosol] + H+ [cytosol] + Ornithine [cytosol] + Phosphate [cytosol]
   Genes: YP_001085397.1

435. L-arginine transport via diffusion (extracellular to periplasm)
   L-Arginine [extracellular space] <=> L-Arginine [periplasm]
   Genes: YP_001083280.1

436. L-arginine transport via ABC system (periplasm), EC 3.6.3.21
   L-Arginine [periplasm] + ATP [cytosol] + H2O [cytosol] => ADP [cytosol] + L-Arginine [cytosol] + H+ [cytosol] + Phosphate [cytosol]
   Genes: YP_001085397.1

437. L-ascorbate transport via PEP:Pyr PTS
   L-Ascorbate [extracellular space] + Phosphoenolpyruvate [cytosol] + H+ [cytosol] => L-ascorbate-6-phosphate [cytosol] + Pyruvate [cytosol]
   Genes: YP_001083470.1 and YP_001083642.1

438. L-asparagine transport in via sodium symport
   L-Asparagine [extracellular space] + Sodium [extracellular space] => L-Asparagine [cytosol] + Sodium [cytosol]
   Genes: YP_001086449.1

439. Arsenite transport via diffusion (extracellular to periplasm)
   Arsenite [extracellular space] <=> Arsenite [periplasm]

440. Arsenate transporter (extracellular to periplasm)
   Arsenate [extracellular space] <=> Arsenate [periplasm]
   Genes: YP_001083918.1 or YP_001084067.1

441. Arsenate reversible transport via symport (periplasm)
   Arsenate [periplasm] + H+ [periplasm] => Arsenate [cytosol] + H+ [cytosol]

442. Arsenate transporter via sodium antiport (periplasm)
   Arsenate [cytosol] + Sodium [periplasm] => Arsenate [periplasm] + Sodium [cytosol]
   Genes: YP_001084484.1

443. Arsenate reductase, EC 1.20.4.1
   Arsenate + 2 Reduced glutathione + H+ => Arsenite + Oxidized glutathione + H2O  (cytosol)
   Genes: YP_001083720.1 or YP_001084482.1

444. Arsenite transporter via sodium antiport (periplasm)
   Arsenite [cytosol] + Sodium [periplasm] => Arsenite [periplasm] + Sodium [cytosol]
   Genes: YP_001084484.1

445. L-aspartate transport via ABC system, EC 3.6.3.21
   L-Aspartate [extracellular space] + ATP [cytosol] + H2O [cytosol] => ADP [cytosol] + L-Aspartate [cytosol] + H+ [cytosol] + Phosphate [cytosol]
   Genes: YP_001084520.1 and YP_001084521.1 and YP_001084522.1 and YP_001084523.1

446. L-aspartate transport in via proton symport (periplasm)
   L-Aspartate [periplasm] + H+ [periplasm] => L-Aspartate [cytosol] + H+ [cytosol]
   Genes: YP_001086088.1

447. L aspartate reversible transport via proton symport
   L-Aspartate [extracellular space] + H+ [extracellular space] => L-Aspartate [cytosol] + H+ [cytosol]
   Genes: YP_001083486.1

448. ATP amine hydrolysis (spontaneous), EC 3.5.4.17, 3.5.4.18
   ATP + H2O + H+ => ITP + Ammonium  (cytosol)
   Genes: none (spontaneous)

449. ATP synthase (four protons for one ATP) (periplasm), EC 3.6.3.14
   ADP [cytosol] + 4 H+ [periplasm] + Phosphate [cytosol] <=> ATP [cytosol] + H2O [cytosol] + 3 H+ [cytosol]
   Genes: (YP_001083233.1 and YP_001083238.2 and YP_001083239.2 and YP_001083240.2 and YP_001083241.1) or (YP_001083232.1 and YP_001083233.1 and YP_001083235.1 and YP_001083236.1 and YP_001083237.1 and YP_001083238.2 and YP_001083239.2 and YP_001083240.2 and YP_001083241.1)

450. Beta-alanine transport via diffusion (extracellular to periplasm)
   Beta-Alanine [extracellular space] <=> Beta-Alanine [periplasm]

451. Beta-alanine transport in via proton symport (periplasm)
   Beta-Alanine [periplasm] + H+ [periplasm] => Beta-Alanine [cytosol] + H+ [cytosol]
   Genes: YP_001085652.1

452. Transport of (r)-3-hydroxybutanoate [extraorganism-cytosol](passive)
   (R)-3-Hydroxybutanoate [periplasm] + H+ [periplasm] => (R)-3-Hydroxybutanoate [cytosol] + H+ [cytosol]
   Genes: YP_001084765.1

453. MCBTS3
   ATP + (R)-3-Hydroxybutanoate + 2 L-Lysine + 2 NADP+ + 3.5 O2 + Octanoyl-CoA (n-C8:0CoA) + Salicylate + L-Serine => ADP + Carboxymycobactin T (R=8 carbon, final carbon is carboxyl group) + CO2 + CoA + 5 H2O + 2 H+ + 2 NADPH + Phosphate  (cytosol)
   Genes: YP_001085594.1 and YP_001085597.1

454. CMCBTFL
   Carboxymycobactin T (R=8 carbon, final carbon is carboxyl group) [cytosol] + Iron (Fe3+) [extracellular space] => Iron(III) chelated carboxymycobactin T (R=8 carbon, final carbon is carboxyl group) [cytosol]
   Genes: YP_001085396.1 and YP_001085399.1

455. CMCBTFU
   Iron(III) chelated carboxymycobactin T (R=8 carbon, final carbon is carboxyl group) => Carboxymycobactin T (R=8 carbon, final carbon is carboxyl group) + Iron (Fe3+)  (cytosol)
   Genes: YP_001085396.1 and YP_001085399.1

456. Carboxymycobactin secretion  to periplasm
   Carboxymycobactin T (R=8 carbon, final carbon is carboxyl group) [cytosol] + H+ [periplasm] => Carboxymycobactin T (R=8 carbon, final carbon is carboxyl group) [periplasm] + H+ [cytosol]

457. Carboxymycobactin secretion  to extracellular
   Carboxymycobactin T (R=8 carbon, final carbon is carboxyl group) [periplasm] + H+ [periplasm] => Carboxymycobactin T (R=8 carbon, final carbon is carboxyl group) [extracellular space] + H+ [cytosol]

458. Ferric dicitrate chelation
   2 Citrate + Iron (Fe3+) <=> Fe(III)dicitrate  (cytosol)
   Genes: none (spontaneous)

459. Ferric dicitrate reductase  fmn
   2 Fe(III)dicitrate + Reduced FMN => 4 Citrate + 2 Fe2+ + FMN C17H19N4O9P  (cytosol)
   Genes: YP_001083811.1 or YP_001085318.1

460. Citryl-L2,3-diamino-propionic acid Synthase
   2,3-diaminopropionate + ATP + Citrate + 2 H+ => ADP + Citryl-L2,3-diamino-propionic acid + Phosphate  (cytosol)
   Genes: YP_001084676.1

461. Citryl-L2,3-diamino-propionic acid decarboxylase
   Citryl-L2,3-diamino-propionic acid => Citrl-diaminoethane + CO2  (cytosol)

462. L-2,3-diaminopropionyl-citryl-diaminoethane Synthase
   ATP + Citrate + Citrl-diaminoethane + H2O + 2 H+ => AMP + L-2,3-diaminopropionyl-citryl-diaminoethane + Diphosphate  (cytosol)
   Genes: YP_001084680.1

463. Iron(II) transport out via antiport (periplasm)
   Fe2+ [cytosol] + H+ [periplasm] + Potassium [periplasm] => Fe2+ [periplasm] + H+ [cytosol] + Potassium [cytosol]
   Genes: YP_001086438.1 or (YP_001084699.1 and YP_001085826.1)

464. Iron (II) transport via ABC system (GTP) (periplasm)
   Fe2+ [periplasm] + GTP [cytosol] + H2O [cytosol] => Fe2+ [cytosol] + GDP [cytosol] + H+ [cytosol] + Phosphate [cytosol]
   Genes: YP_001083561.1

465. Iron (II) transport via ABC system (periplasm)
   ATP [cytosol] + Fe2+ [periplasm] + H2O [cytosol] => ADP [cytosol] + Fe2+ [cytosol] + H+ [cytosol] + Phosphate [cytosol]
   Genes: YP_001083561.1

466. Iron (II) transport via diffusion (extracellular to periplasm)
   Fe2+ [extracellular space] <=> Fe2+ [periplasm]
   Genes: YP_001083561.1 or YP_001083918.1 or YP_001084067.1

467. Ferrypyoverdine  dissociation reduction  Pputida specific
   2 Ferrypyoverdine P putida KT2440 specific [periplasm] + Reduced pyrroloquinoline-quinone [periplasm] + 6 H+ [cytosol] <=> 2 Fe2+ [periplasm] + 2 H+ [periplasm] + Pyrroloquinoline-quinone [periplasm] + 2 Pyoverdine P putida specific [periplasm]

468. Phenethylamine pqq  oxidoreductase  deaminating
   H2O + Phenethylamine + Pyrroloquinoline-quinone => Ammonium + Phenylacetaldehyde + Reduced pyrroloquinoline-quinone  (periplasm)

469. Phenethylacetaldehyde transport via diffusion (extracellular to periplasm)
   Phenylacetaldehyde [extracellular space] <=> Phenylacetaldehyde [periplasm]

470. Phenylacetaldehyde transport via ABC system  periplasm
   ATP [cytosol] + H2O [cytosol] + Phenylacetaldehyde [periplasm] => ADP [cytosol] + H+ [cytosol] + Phenylacetaldehyde [cytosol] + Phosphate [cytosol]
   Genes: YP_001085580.1

471. Pyoverdine export system
   ATP [cytosol] + H2O [cytosol] + Pyoverdine P putida specific [periplasm] => ADP [cytosol] + H+ [cytosol] + Phosphate [cytosol] + Pyoverdine P putida specific [extracellular space]
   Genes: YP_001083590.1 and YP_001083591.1 and YP_001083593.1

472. Ferripyoverdine complex formation  P putida KT2440 specific
   Iron (Fe3+) [extracellular space] + Pyoverdine P putida specific [extracellular space] <=> Ferrypyoverdine P putida KT2440 specific [extracellular space] + 3 H+ [cytosol]
   Genes: none (spontaneous)

473. Ferrypioverdine  Pputida specific  Ton dependent transport
   Ferrypyoverdine P putida KT2440 specific [extracellular space] + H+ [periplasm] => Ferrypyoverdine P putida KT2440 specific [periplasm] + H+ [cytosol]
   Genes: (YP_001085610.1 and YP_001085611.1) or (YP_001085106.1 and YP_001085610.1 and YP_001085611.1)

474. Potassium transport via uniport (facilitated diffusion)
   Potassium [extracellular space] <=> Potassium [cytosol]
   Genes: YP_001085154.1

475. Potassium transport out via proton antiport (periplasm)
   H+ [periplasm] + Potassium [cytosol] => H+ [cytosol] + Potassium [periplasm]
   Genes: YP_001083429.1 or YP_001083503.1 or YP_001086145.1 or (YP_001083401.1 and YP_001083402.1 and YP_001083403.1 and YP_001083404.1 and YP_001083405.1)

476. Cadmium (Cd+2) transport out via proton antiport (periplasm)
   Cadmium [cytosol] + H+ [periplasm] + Potassium [periplasm] => Cadmium [periplasm] + H+ [cytosol] + Potassium [cytosol]
   Genes: YP_001086209.1 or YP_001086438.1 or (YP_001084699.1 and YP_001085826.1)

477. Cadmium  Cd2  transport out via proton antiport  periplasmexternal
   Cadmium [periplasm] + H+ [periplasm] => Cadmium [extracellular space] + H+ [cytosol]
   Genes: YP_001086210.1 and YP_001086211.1

478. Cadmium (Cd+2) transport via diffusion (extracellular to periplasm)
   Cadmium [extracellular space] <=> Cadmium [periplasm]
   Genes: YP_001083918.1 or YP_001084067.1

479. Cadmium (+2) transport in via permease (no H+)
   Cadmium [periplasm] => Cadmium [cytosol]

480. Cadmium (Cd+2) transport out via proton antiport (periplasm)
   Cadmium [cytosol] + H+ [periplasm] => Cadmium [periplasm] + H+ [cytosol]
   Genes: YP_001085982.1

481. Cadminum transport out via antiport
   Cadmium [cytosol] + H+ [extracellular space] + Potassium [extracellular space] => Cadmium [extracellular space] + H+ [cytosol] + Potassium [cytosol]
   Genes: YP_001085982.1

482. Cadmium  Cd2  transport out via proton antiport  cytosolexternal
   Cadmium [cytosol] + H+ [periplasm] => Cadmium [extracellular space] + H+ [cytosol]
   Genes: YP_001086210.1 and YP_001086211.1

483. Cobalt transport out via proton antiporter (periplasm)
   Co2+ [cytosol] + H+ [periplasm] + Potassium [periplasm] => Co2+ [periplasm] + H+ [cytosol] + Potassium [cytosol]
   Genes: YP_001086209.1 or YP_001086438.1 or (YP_001084699.1 and YP_001085826.1)

484. Cobalt (Co+2) transport via diffusion (extracellular to periplasm)
   Co2+ [extracellular space] <=> Co2+ [periplasm]
   Genes: YP_001083918.1 or YP_001084067.1

485. Cobalt transport in via permease (no H+)
   Co2+ [periplasm] => Co2+ [cytosol]
   Genes: YP_001086097.1

486. Cobalt (Co+2) transport out via proton antiport (periplasm)
   Co2+ [cytosol] + H+ [periplasm] => Co2+ [periplasm] + H+ [cytosol]
   Genes: YP_001085982.1

487. Copper  Cu2  transport out via proton antiport  periplasm
   Copper [cytosol] + H+ [periplasm] + Potassium [periplasm] => Copper [periplasm] + H+ [cytosol] + Potassium [cytosol]
   Genes: YP_001086209.1

488. Copper (Cu+2) transport via diffusion (extracellular to periplasm)
   Copper [extracellular space] <=> Copper [periplasm]
   Genes: YP_001083918.1 or YP_001084067.1

489. Copper transport via ABC system (periplasm), EC 3.6.3.4
   ATP [cytosol] + Copper [periplasm] + H2O [cytosol] => ADP [cytosol] + Copper [cytosol] + H+ [cytosol] + Phosphate [cytosol]
   Genes: YP_001085946.1

490. Copper export via ATPase, EC 3.6.3.4
   ATP [cytosol] + Copper [cytosol] + H2O [cytosol] => ADP [cytosol] + Copper [extracellular space] + H+ [cytosol] + Phosphate [cytosol]
   Genes: YP_001085946.1

491. Cupper transport via ton system  extracellular
   Copper [extracellular space] + H+ [periplasm] => Copper [periplasm] + H+ [cytosol]
   Genes: YP_001083255.1 and YP_001085610.1 and YP_001085611.1

492. Copper transport via ABC system, EC 3.6.3.4
   ATP [cytosol] + Copper [extracellular space] + H2O [cytosol] => ADP [cytosol] + Copper [cytosol] + H+ [cytosol] + Phosphate [cytosol]
   Genes: YP_001085946.1

493. H+/K+ gastric/non-gastric P-ATPase and ABC ATPase (periplasm), EC 3.6.3.10, 3.6.3.12
   ATP [cytosol] + H2O [cytosol] + Potassium [periplasm] => ADP [cytosol] + H+ [periplasm] + Potassium [cytosol] + Phosphate [cytosol]
   Genes: YP_001085168.1 and YP_001085169.1

494. Potassium ABC transporter (periplasm), EC 3.6.3.10, 3.6.3.12
   ATP [cytosol] + H2O [cytosol] + Potassium [periplasm] => ADP [cytosol] + H+ [cytosol] + Potassium [cytosol] + Phosphate [cytosol]
   Genes: YP_001085169.1 or (YP_001085168.1 and YP_001085169.1) or (YP_001085169.1 and YP_001085171.1) or (YP_001085167.1 and YP_001085169.1 and YP_001085170.1)

495. Potassium transport in via proton symport (periplasm)
   H+ [periplasm] + Potassium [periplasm] => H+ [cytosol] + Potassium [cytosol]
   Genes: YP_001086245.1

496. Potassium transport via diffusion (extracellular to periplasm)
   Potassium [extracellular space] <=> Potassium [periplasm]
   Genes: YP_001083918.1 or YP_001084067.1

497. Nickel transport out via antiport (periplasm)
   H+ [periplasm] + Potassium [periplasm] + Nickel [cytosol] => H+ [cytosol] + Potassium [cytosol] + Nickel [periplasm]
   Genes: YP_001086209.1 or YP_001086438.1 or (YP_001084699.1 and YP_001085826.1)

498. Nickel transport via diffusion (extracellular to periplasm)
   Nickel [extracellular space] <=> Nickel [periplasm]
   Genes: YP_001083918.1 or YP_001084067.1

499. Nickel (+2) transport in via permease (no H+)
   Nickel [periplasm] => Nickel [cytosol]
   Genes: YP_001086097.1

500. Nickle (Ni+2) transport out via proton antiport (periplasm)
   H+ [periplasm] + Nickel [cytosol] => H+ [cytosol] + Nickel [periplasm]
   Genes: YP_001085982.1

501. Nickel transport via ABC system (uptake, periplasm), EC 3.6.3.24
   ATP [cytosol] + H2O [cytosol] + Nickel [periplasm] => ADP [cytosol] + H+ [cytosol] + Nickel [cytosol] + Phosphate [cytosol]
   Genes: YP_001084640.1 or YP_001085099.1

502. Zinc transport out via antiport (periplasm)
   H+ [periplasm] + Potassium [periplasm] + Zinc [cytosol] => H+ [cytosol] + Potassium [cytosol] + Zinc [periplasm]
   Genes: YP_001086209.1 or YP_001086438.1 or (YP_001084699.1 and YP_001085826.1)

503. Zinc  Zn2  transport out via proton antiport  periplasmexternal
   H+ [periplasm] + Zinc [periplasm] => H+ [cytosol] + Zinc [extracellular space]
   Genes: (YP_001086210.1 and YP_001086211.1) or (YP_001086210.1 and YP_001086211.1 and YP_001086212.1)

504. Zinc transport via ABC system, EC 3.6.3.5
   ATP [cytosol] + H2O [cytosol] + Zinc [extracellular space] => ADP [cytosol] + H+ [cytosol] + Phosphate [cytosol] + Zinc [cytosol]
   Genes: YP_001085397.1

505. Zinc (Zn+2) transport out via proton antiport (periplasm)
   H+ [periplasm] + Zinc [cytosol] => H+ [cytosol] + Zinc [periplasm]
   Genes: YP_001085982.1

506. Zinc (Zn+2) transport via ABC system (periplasm), EC 3.6.3.5
   ATP [cytosol] + H2O [cytosol] + Zinc [periplasm] => ADP [cytosol] + H+ [cytosol] + Phosphate [cytosol] + Zinc [cytosol]
   Genes: YP_001083229.1 or (YP_001083228.1 and YP_001083229.1) or (YP_001083229.1 and YP_001083231.1)

507. Zinc transport out via antiport
   H+ [extracellular space] + Potassium [extracellular space] + Zinc [cytosol] => H+ [cytosol] + Potassium [cytosol] + Zinc [extracellular space]
   Genes: YP_001085982.1

508. Zinc (Zn+2) transport via diffusion (extracellular to periplasm)
   Zinc [extracellular space] <=> Zinc [periplasm]
   Genes: YP_001083918.1 or YP_001084067.1

509. Zinc  Zn2  transport out via proton antiport  cytosolexternal
   H+ [periplasm] + Zinc [cytosol] => H+ [cytosol] + Zinc [extracellular space]
   Genes: (YP_001086210.1 and YP_001086211.1) or (YP_001086210.1 and YP_001086211.1 and YP_001086212.1)

510. R 3 Hydroxy acid transport diffusion C40   periplasm
   (R)-3-Hydroxybutanoate [periplasm] <=> (R)-3-Hydroxybutanoate [cytosol]

511. R R  butanediol dehydrogenase, EC 1.1.1.4
   R R 2 3 Butanediol + NAD+ <=> R Acetoin + H+ + NADH  (cytosol)
   Genes: YP_001084734.1

512. Acetoin dehydrogenase
   R Acetoin + CoA + NAD+ => Acetaldehyde + Acetyl-CoA + H+ + NADH  (cytosol)
   Genes: YP_001086113.1

513. Acetoin dehydrogenase
   R Acetoin + NADP+ => Diacetyl + H+ + NADPH  (cytosol)
   Genes: YP_001084733.1

514. ACTD_1
   Diacetyl + NADH + H+ => R Acetoin + NAD+  (cytosol)
   Genes: YP_001083579.1

515. Acetoin efflux  via ABC system
   R Acetoin [cytosol] + ATP [cytosol] + H2O [cytosol] => R Acetoin [extracellular space] + ADP [cytosol] + H+ [cytosol] + Phosphate [cytosol]
   Genes: YP_001084020.1

516. Acetoin transport via ABC system
   R Acetoin [extracellular space] + ATP [cytosol] + H2O [cytosol] => R Acetoin [cytosol] + ADP [cytosol] + H+ [cytosol] + Phosphate [cytosol]
   Genes: YP_001084020.1 or YP_001085630.1

517. ARSR
   R Acetoin <=> S-acetoin  (cytosol)

518. SAOR
   Diacetyl + NADH + H+ => S-acetoin + NAD+  (cytosol)
   Genes: YP_001083579.1

519. Butanesulfonate transport via diffusion (extracellular to periplasm)
   Butanesulfonate [extracellular space] <=> Butanesulfonate [periplasm]
   Genes: YP_001083918.1 or YP_001084067.1

520. Butanesulfonate transport via ABC system (periplasm)
   ATP [cytosol] + Butanesulfonate [periplasm] + H2O [cytosol] => ADP [cytosol] + Butanesulfonate [cytosol] + H+ [cytosol] + Phosphate [cytosol]
   Genes: YP_001084315.1 or YP_001084316.1 or YP_001085102.1

521. FMNH2-dependent monooxygenase (butanesulfonate), EC 1.14.14.5
   Butanesulfonate + Reduced FMN + O2 + H+ => Butanal + FMN C17H19N4O9P + H2O + Sulfite  (cytosol)
   Genes: YP_001083125.1

522. Aldehyde dehydrogenase (butanal, NAD)
   Butanal + H2O + NAD+ => Butyrate (n-C4:0) + 2 H+ + NADH  (cytosol)

523. Butanesulfonate transport via ABC system
   ATP [cytosol] + Butanesulfonate [extracellular space] + H2O [cytosol] => ADP [cytosol] + Butanesulfonate [cytosol] + H+ [cytosol] + Phosphate [cytosol]
   Genes: YP_001084316.1

524. FMN dependent monooxygenase  butanesulfonate
   Butanesulfonate + Flavin mononucleotide reduced + O2 + H+ => Butanal + FMN C17H19N4O9P + H2O + Sulfite  (cytosol)
   Genes: YP_001084468.1

525. Butyrate transport via diffusion (extracellular to periplasm)
   Butyrate (n-C4:0) [extracellular space] <=> Butyrate (n-C4:0) [periplasm]
   Genes: YP_001083918.1 or YP_001084067.1

526. Fatty-acid--CoA ligase (butanoate transport via vectoral Co-A coupling)
   ATP [cytosol] + Butyrate (n-C4:0) [periplasm] + CoA [cytosol] + H+ [periplasm] => AMP [cytosol] + Butanoyl-CoA [cytosol] + H+ [cytosol] + Diphosphate [cytosol]

527. Benzyl alcohol transport in via proton symport (periplasm)
   Benzyl alcohol [periplasm] + H+ [periplasm] => Benzyl alcohol [cytosol] + H+ [cytosol]

528. Benzyl alcohol dehydrogenase, EC 1.1.1.1, 1.1.1.21, 1.1.1.90
   Benzyl alcohol + NAD+ <=> Benzaldehyde + H+ + NADH  (cytosol)
   Genes: YP_001083761.1

529. Benzyl alcohol transport via diffusion (extraorganism to periplasm)
   Benzyl alcohol [periplasm] <=> Benzyl alcohol [extracellular space]
   Genes: YP_001083918.1 or YP_001084067.1

530. Benzoate transport (diffusion)
   Benzoate [extracellular space] <=> Benzoate [cytosol]
   Genes: none (spontaneous)

531. Benzoate transport via diffusion (extracellular to periplasm)
   Benzoate [extracellular space] <=> Benzoate [periplasm]
   Genes: YP_001083918.1 or YP_001084067.1 or YP_001084139.1

532. Benzoate transport in via proton symport (periplasm)
   Benzoate [periplasm] + H+ [periplasm] => Benzoate [cytosol] + H+ [cytosol]
   Genes: YP_001084242.1

533. L Carnosine transport via diffusion  extracellular to periplasm
   L-Carnosine [extracellular space] <=> L-Carnosine [periplasm]

534. Carnosine transport via ABC system  periplasm
   ATP [cytosol] + L-Carnosine [periplasm] + H2O [cytosol] => ADP [cytosol] + L-Carnosine [cytosol] + H+ [cytosol] + Phosphate [cytosol]
   Genes: YP_001084637.1 or YP_001084638.1

535. Nalpha-(beta-alanyl)-L-histidine hydrolase IR
   L-Carnosine + H2O => Beta-Alanine + L-Histidine  (cytosol)
   Genes: YP_001085299.1

536. CAt6
   Calcium [cytosol] + Sodium [extracellular space] <=> Calcium [extracellular space] + Sodium [cytosol]

537. Calcium (Ca+2) transport via diffusion (extracellular to periplasm), EC 3.6.3.8
   Calcium [extracellular space] <=> Calcium [periplasm]
   Genes: YP_001083918.1 or YP_001084067.1

538. Cellobiose transport (transport mechanism unknown - evidence from biolog data)
   Cellobiose [extracellular space] <=> Cellobiose [cytosol]

539. Cellobiose transport via ATP transporter
   ATP [cytosol] + Cellobiose [extracellular space] + H2O [cytosol] => ADP [cytosol] + Cellobiose [cytosol] + H+ [cytosol] + Phosphate [cytosol]
   Genes: YP_001085397.1

540. L-Cysteinylglycine (Cys-Gly) transport via ABC system (periplasm)
   ATP [cytosol] + Cys Gly [periplasm] + H2O [cytosol] => ADP [cytosol] + Cys Gly [cytosol] + H+ [cytosol] + Phosphate [cytosol]
   Genes: YP_001084637.1 or YP_001084638.1 or YP_001085397.1 or (YP_001084637.1 and YP_001085397.1)

541. Choline sulfate transport in via ABC system
   ATP [cytosol] + Choline sulfate [extracellular space] + H2O [cytosol] => ADP [cytosol] + Choline sulfate [cytosol] + H+ [cytosol] + Phosphate [cytosol]
   Genes: YP_001085397.1

542. CHOLINE-SULFATASE-RXN, EC 3.1.6.6
   Choline sulfate + H2O => Choline + H+ + Sulfate  (cytosol)

543. T00114b
   ATP [cytosol] + Choline [cytosol] + H2O [cytosol] => ADP [cytosol] + Choline [extracellular space] + H+ [cytosol] + Phosphate [cytosol]
   Genes: YP_001085397.1

544. Choline transport via ABC system
   ATP [cytosol] + Choline [extracellular space] + H2O [cytosol] => ADP [cytosol] + Choline [cytosol] + H+ [cytosol] + Phosphate [cytosol]
   Genes: YP_001085397.1

545. Choline transport via proton antiport (periplasm)
   Choline [cytosol] + H+ [periplasm] => Choline [periplasm] + H+ [cytosol]
   Genes: YP_001085323.1

546. Choline transport via ABC system (periplasm)
   ATP [cytosol] + Choline [periplasm] + H2O [cytosol] => ADP [cytosol] + Choline [cytosol] + H+ [cytosol] + Phosphate [cytosol]
   Genes: YP_001085397.1

547. CHOLD3
   Choline + NADP+ => Betaine aldehyde + H+ + NADPH  (cytosol)

548. BEF
   Betaine aldehyde + FAD + H2O => FADH2 + Glycine betaine + 3 H+  (cytosol)
   Genes: YP_001083958.1

549. Choline transport via proton symport
   Choline [extracellular space] + H+ [extracellular space] => Choline [cytosol] + H+ [cytosol]
   Genes: YP_001083885.1 or YP_001083963.1 or YP_001083964.1 or YP_001086289.1

550. MNXR1163
   ATP [cytosol] + Chsterol c [extracellular space] + H2O [cytosol] => ADP [cytosol] + Chsterol c [cytosol] + H+ [cytosol] + Phosphate [cytosol]

551. MNXR6103
   Chsterol c + O2 => Cholest-4-en-3-one + Hydrogen peroxide  (cytosol)
   Genes: YP_001084151.1

552. MNXR19061
   Cholest-4-en-3-one + NADH + O2 + H+ => H2O + 26-Hydroxycholest-4-en-3-one + NAD+  (cytosol)

553. CYP2
   26-Hydroxycholest-4-en-3-one + NAD+ => H+ + NADH + 26-Oxocholest-4-en-3-one  (cytosol)

554. CYP3
   H+ + NADH + O2 + 26-Oxocholest-4-en-3-one => 26-Carboxycholest-4-en-3-one + H2O + NAD+  (cytosol)

555. MNXR86378
   ATP + 26-Carboxycholest-4-en-3-one + CoA + 3 H+ => ADP + CoA-cholest-4-en-3-one C8 side chain + Phosphate  (cytosol)

556. MNXR87732
   CoA-cholest-4-en-3-one C8 side chain + FAD => CoA-24-ene-cholest-4-en-3-one C8 side chain + FADH2 + 2 H+  (cytosol)

557. ECHA191
   CoA-24-ene-cholest-4-en-3-one C8 side chain + H2O <=> CoA-24-hydroxy-cholest-4-en-3-one C8 side chain  (cytosol)

558. FADB2
   CoA-24-hydroxy-cholest-4-en-3-one C8 side chain + NAD+ => H+ + NADH + CoA-24-one-cholest-4-en-3-one C8 side chain  (cytosol)

559. MNXR76950
   CoA + CoA-24-one-cholest-4-en-3-one C8 side chain => CoA-cholest-4-en-3-one C5 side chain + Propanoyl-CoA  (cytosol)

560. MNXR87732
   CoA-cholest-4-en-3-one C5 side chain + FAD => CoA-22-ene-cholest-4-en-3-one C5 side chain + FADH2 + 2 H+  (cytosol)

561. ECHA192
   CoA-22-ene-cholest-4-en-3-one C5 side chain + H2O <=> CoA-22-hydroxy-cholest-4-en-3-one C5 side chain  (cytosol)

562. FADB3
   CoA-22-hydroxy-cholest-4-en-3-one C5 side chain + NAD+ => H+ + NADH + CoA-22-one-cholest-4-en-3-one C5 side chain  (cytosol)

563. MNXR22325
   CoA + CoA-22-one-cholest-4-en-3-one C5 side chain => Acetyl-CoA + CoA-cholest-4-en-3-one C3 side chain  (cytosol)

564. MNXR87738
   CoA-cholest-4-en-3-one C3 side chain + FAD => CoA-20-ene-cholest-4-en-3-one C5 side chain + FADH2 + 2 H+  (cytosol)

565. ECHA193
   CoA-20-ene-cholest-4-en-3-one C5 side chain + H2O <=> CoA-20-hydroxy-cholest-4-en-3-one C5 side chain  (cytosol)

566. MNXR76960
   CoA-20-hydroxy-cholest-4-en-3-one C5 side chain => Androst-4-ene-3,17-dione + 4 H+ + Propanoyl-CoA  (cytosol)

567. MNXR85993
   Androst-4-ene-3,17-dione + NAD+ => Androsta-1,4-diene-3,17-dione + H+ + NADH  (cytosol)
   Genes: YP_001083814.1

568. R09860
   Androsta-1,4-diene-3,17-dione + H+ + NADH + O2 => 9alpha-Hydroxyandrosta-1,4-diene-3,17-dione + H2O + NAD+  (cytosol)
   Genes: YP_001083137.1

569. MNXR19078
   9alpha-Hydroxyandrosta-1,4-diene-3,17-dione => Secophenol  (cytosol)

570. MNXR75761
   Secophenol + Reduced FMN + O2 + 2 H+ => 3,4-Dihydroxy-9,10-secoandrosta-1,3,5(10)-triene-9,17-dione + FMN C17H19N4O9P + H2O  (cytosol)
   Genes: YP_001084885.1 and YP_001084893.1

571. R04597
   3,4-Dihydroxy-9,10-secoandrosta-1,3,5(10)-triene-9,17-dione + O2 => 9,10-disecoandrosta-1(10),2-dien-4-oate  (cytosol)

572. MNXR76953
   9,10-disecoandrosta-1(10),2-dien-4-oate + H2O => (2Z,4Z)-2-Hydroxyhexa-2,4-dienoic acid + 3-[(3aS,4S,7aS)-7a-Methyl-1,5-dioxo-octahydro-1H-inden-4-yl]propanoic acid  (cytosol)
   Genes: YP_001083988.1

573. R09960
   H2O + (2Z,4Z)-2-Hydroxyhexa-2,4-dienoic acid => 4-Hydroxy-2-oxohexanoic acid + H+  (cytosol)

574. MNXR22341
   ATP + CoA + 3 H+ + 3-[(3aS,4S,7aS)-7a-Methyl-1,5-dioxo-octahydro-1H-inden-4-yl]propanoic acid => AMP + 3-[(3aS,4S,7aS)-7a-Methyl-1,5-dioxo-octahydro-1H-inden-4-yl]propanoyl-CoA; + Diphosphate  (cytosol)

575. HIPB
   H+ + 3-[(3aS,4S,7aS)-7a-Methyl-1,5-dioxo-octahydro-1H-inden-4-yl]propanoyl-CoA; + NADH => 5-hydroxy-3-[(3aS,4S,5R,7aS)-7a-methyl-1,5-dioxo-octahydro-1H-inden-4-yl]propanoyl-CoA + NAD+  (cytosol)

576. MNXR87739
   5-hydroxy-3-[(3aS,4S,5R,7aS)-7a-methyl-1,5-dioxo-octahydro-1H-inden-4-yl]propanoyl-CoA + FAD => 2 H+ + FADH2 + (2E)-3-[(3aS,4S,5R,7aS)-5-hydroxy-7a-methyl-1-oxo-octahydro-1H-inden-4-yl]prop-2-enoyl-CoA  (cytosol)

577. MNXR84970
   H2O + (2E)-3-[(3aS,4S,5R,7aS)-5-hydroxy-7a-methyl-1-oxo-octahydro-1H-inden-4-yl]prop-2-enoyl-CoA => 3-[(3aS,4S,5R,7aS)-5-hydroxy-7a-methyl-1-oxo-octahydro-1H-inden-4-yl]-3-hydroxypropanoyl-CoA  (cytosol)

578. MNXR22345
   3-[(3aS,4S,5R,7aS)-5-hydroxy-7a-methyl-1-oxo-octahydro-1H-inden-4-yl]-3-hydroxypropanoyl-CoA + NAD+ => H+ + 3-[(3aS,4S,5R,7aS)-5-hydroxy-7a-methyl-1-oxo-octahydro-1H-inden-4-yl]-3-oxopropanoyl-CoA + NADH  (cytosol)